DVU0539/DVU0946 regulon
Desulfohalobium retbaense DSM 5692, RegPrecise 3

Regulator family: Fis
Regulator locus tag: Dret_1222, Dret_0970
Regulog: DVU0539/DVU0946 - Desulfovibrionales
Regulator type: Transcription factor
Size: 8 genes in 4 operons
Method: comparative genomics reconstruction; positions are relative to the first gene's start codon

Regulated operons:
- DVU0943-DVU0944. Sites: TGCTAAGCGCGATTGGCA at -401 (score 4.5); TGCAATCCCGGCTTAGCA at -292 (score 4.7); TGCCAACCGCGGTTGGCA at -268 (score 5.2); AGCAAAGACACGTATGCA at -32 (score 4.4). Genes: DVU0943 (Dret_1220): Uncharacterized membrane protein family UPF0324; DVU0944 (Dret_1219): hypothetical protein.
- DVU0540-DVU0539. Site: TGCCAACTCGCGTTTACA at -78 (score 5.2). Genes: DVU0540 (Dret_0969): integral membrane sensor signal transduction histidine kinase; DVU0539 (Dret_0970): two component, sigma54 specific, transcriptional regulator, Fis family.
- DVU0540-DVU0539. Sites: TGCCAACCGCGGTTGGCA at -484 (score 5.2); TGCTAAGCCGGGATTGCA at -460 (score 4.7); TGCCAATCGCGCTTAGCA at -351 (score 4.3). Genes: DVU0540 (Dret_1221): integral membrane sensor signal transduction histidine kinase; DVU0539 (Dret_1222): two component, sigma54 specific, transcriptional regulator, Fis family.
- Dret_0967-DVU0943. Site: TGTAAACGCGAGTTGGCA at -399 (score 5). Genes: Dret_0967: hypothetical protein; DVU0943 (Dret_0966): Uncharacterized membrane protein family UPF0324.
